MNXR189793: 1-phosphatidyl-1D-myo-inositol 3,4-bisphosphate 3-phosphohydrolase

Reaction: 1-Phosphatidyl-1D-myo-inositol 4-phosphate + 5 H(+) + phosphate = 1-Phosphatidyl-1D-myo-inositol 3,4-bisphosphate + H2O
Mass and charge balanced.
EC numbers: 3.1.3.64 (phosphatidylinositol-3-phosphatase)

The same reaction in each source database:
- KEGG R06875 (1-phosphatidyl-1D-myo-inositol 3,4-bisphosphate 3-phosphohydrolase): 1-Phosphatidyl-1D-myo-inositol 3,4-bisphosphate + H2O <=> 1-Phosphatidyl-1D-myo-inositol 4-phosphate + Orthophosphate
